Pathway figure: Metabolic pathway of D-AIB and ADMA
Paper: Distribution of D-3-aminoisobutyrate-pyruvate aminotransferase in the rat brain. Masao Abe, et al. BMC Neurosci. 2014;15:53-53. PMC4030283, F1

Caption: Metabolic pathway of D-AIB and ADMA. D-AIB AT can transaminate both D-AIB and ADMA with pyruvate as an amino acceptor. Abbreviations: D-AIB AT; D-3-aminoisobutyrate aminotransferase, DDAH; dimethylarginine dimethylaminohydrolase, ADMA; asymmetric dimethylarginine, DMGV; α-keto- δ-(NG,NG- dimethyl-guanidino) valeric acid. Protein names are underlined.
